Compound: cis-2,3-Dihydrodiol 1,1,1-trichloro-2,2-bis(4'-chlorophenyl)ethane
KEGG compound C06649
Also called: cis-2,3-Dihydrodiol DDT

Properties:
* Formula: C14H11Cl5O2
* Exact mass: 385.9202
* Mol weight: 388.5009

Reactions:
* DDT + Reduced acceptor + Oxygen <=> cis-2,3-Dihydrodiol 1,1,1-trichloro-2,2-bis(4'-chlorophenyl)ethane + Acceptor (R05260)
* cis-2,3-Dihydrodiol 1,1,1-trichloro-2,2-bis(4'-chlorophenyl)ethane + NAD+ <=> 2,3-Dihydroxy-1,1,1-trichloro-2,2-bis(4'-chlorophenyl)ethane + NADH + H+ (R05395, EC 1.3.1.-)
* cis-2,3-Dihydrodiol 1,1,1-trichloro-2,2-bis(4'-chlorophenyl)ethane + NADP+ <=> 2,3-Dihydroxy-1,1,1-trichloro-2,2-bis(4'-chlorophenyl)ethane + NADPH + H+ (R05396, EC 1.3.1.-)
* DDT + Oxygen <=> cis-2,3-Dihydrodiol 1,1,1-trichloro-2,2-bis(4'-chlorophenyl)ethane (R05492, EC 1.14.99.-)

Cross-references:
* PubChem: 8875
* ChEBI: 46743
* NIKKAJI: J2.762.619J
